MNXR131343: maltose-6'-phosphate glucosidase

Reaction: beta-D-glucose 6-phosphate + phenol = Phenyl 6-phospho-beta-D-glucoside + H2O
Not balanced or not checked.
Compounds:
- beta-D-glucose 6-phosphate (MNXM1105856; chebi:58247), C6H11O9P, charge -2, SMILES O=P([O-])([O-])OC[C@H]1O[C@@H](O)[C@H](O)[C@@H](O)[C@@H]1O
- phenol (MNXM320; chebi:15882), C6H6O, charge 0, SMILES OC1=CC=CC=C1
- Phenyl 6-phospho-beta-D-glucoside (MNXM168871; sabiorkM:27747)
- H2O (WATER; mnx:WATER), H2O, charge 0, SMILES [H]O[H]
EC numbers: 3.2.1.122 (maltose-6'-phosphate glucosidase)

The same reaction in each source database:
- SABIO-RK 12454: H2O + Phenyl 6-phospho-beta-D-glucoside = beta-D-Glucose 6-phosphate + Phenol
